Asah2, N-acylsphingosine amidohydrolase (non-lysosomal ceramidase) 2 (Rattus norvegicus)
============================================================

Lipid-related gene in the LIPID MAPS Proteome Database (LMP012858). Gene ID 114104. UniProt Q91XT9.

Alternate names: neutral ceramidase; NCDase; N-CDase; acylsphingosine deacylase 2; neutral/alkaline ceramidase; N-acylsphingosine amidohydrolase 2;
Map Location: 1q52
EC Number: 3.5.1.23
Summary: membrane-bound neutral ceramidase; hydrolyzes the N-acyl linkage of ceramide to produce sphingosine [RGD, Feb 2006]
Biophysicochemical Properties: Kinetic parameters: KM=71.4 uM for octanoyl-sphingosine {ECO:0000269 PubMed:10488143, ECO:0000269 PubMed:11328816, ECO:0000269 PubMed:15217782}; KM=66 uM for palmitoyl-sphingosine {ECO:0000269 PubMed:10488143, ECO:0000269 PubMed:11328816, ECO:0000269 PubMed:15217782}; KM=1.29 M for C16-ceramide {ECO:0000269 PubMed:10488143, ECO:0000269 PubMed:11328816, ECO:0000269 PubMed:15217782}; KM=3.84 M for dihydroceramide {ECO:0000269 PubMed:10488143, ECO:0000269 PubMed:11328816, ECO:0000269 PubMed:15217782}; Vmax=160 umol/min/mg enzyme with octanoyl-sphingosine as substrate {ECO:0000269 PubMed:10488143, ECO:0000269 PubMed:11328816, ECO:0000269 PubMed:15217782}; Vmax=16 umol/min/mg enzyme with palmitoyl-sphingosine as substrate {ECO:0000269 PubMed:10488143, ECO:0000269 PubMed:11328816, ECO:0000269 PubMed:15217782}; Vmax=4.4 umol/min/mg enzyme with C16-ceramide as substrate {ECO:0000269 PubMed:10488143, ECO:0000269 PubMed:11328816, ECO:0000269 PubMed:15217782}; Vmax=1.2 umol/min/mg enzyme with dihydroceramide as substrate {ECO:0000269 PubMed:10488143, ECO:0000269 PubMed:11328816, ECO:0000269 PubMed:15217782}; pH dependence: Optimum pH is 7-10. {ECO:0000269 PubMed:10488143, ECO:0000269 PubMed:11328816, ECO:0000269 PubMed:15217782};
Catalytic Activity: N-acylsphingosine + H(2)O = a carboxylate + sphingosine. {ECO:0000269 PubMed:10488143, ECO:0000269 PubMed:11328816}.
Enzyme Regulation: Inhibited by dithiothreitol (DTT), 2- mercaptoethanol, Zn(2+) and Cu(2+).
Function: Hydrolyzes the sphingolipid ceramide into sphingosine and free fatty acid at an optimal pH of 6.5-8.5. Acts as a key regulator of sphingolipid signaling metabolites by generating sphingosine at the cell surface. Acts as a repressor of apoptosis both by reducing C16-ceramide, thereby preventing ceramide-induced apoptosis, and generating sphingosine, a precursor of the antiapoptotic factor sphingosine 1-phosphate. Probably involved in the digestion of dietary sphingolipids in intestine by acting as a key enzyme for the catabolism of dietary sphingolipids and regulating the levels of bioactive sphingolipid metabolites in the intestinal tract
Induction: By interleukin-1-beta in renal mesengial cells
Ptm: N-glycosylated. Required for enzyme activity.
Ptm: O-glycosylated. Required to retain it as a type II membrane protein at the cell surface.
Ptm: Phosphorylated. May prevent ubiquitination and subsequent degradation. {ECO:0000269 PubMed:12359735, ECO:0000269 PubMed:12482609}.
Ptm: Ubiquitinated, leading to its degradation by the proteasome. Ubiquitination is triggered by nitric oxid
Similarity: Belongs to the neutral ceramidase family
Subcellular Location: Cell membrane {ECO:0000269 PubMed:11328816, ECO:0000269 PubMed:12499379}; Single-pass type II membrane protein . Note=The neutral ceramidase soluble form is a secreted protein.
Tissue Specificity: Widelky expressed. Highly expressed in brain, kidney and heart. Expressed at lower level in other tissues such as liver. Localizes in the epithelia of the jejunum and ileum
KEGG pathways: Metabolic pathways; Sphingolipid metabolism; Sphingosine biosynthesis
Reactome pathways: Glycosphingolipid metabolism; Metabolism; Metabolism of lipids and lipoproteins; Sphingolipid metabolism
GO function: ceramidase activity (IEA)
GO process: apoptotic process (IEA); response to organic substance (IDA); sphingolipid metabolic process (IEA)
GO component: integral component of membrane (IEA); mitochondrion (IEA); plasma membrane (IEA)
Domains: Neutral/alkaline nonlysosomal ceramidase